Reaction: beta-D-fructose + phosphate = beta-D-fructose 2-phosphate + H2O
Mass and charge balanced.
Compounds:
- beta-D-fructose (MNXM1364098; chebi:28645), C6H12O6, charge 0, SMILES OC[C@H]1O[C@](O)(CO)[C@@H](O)[C@@H]1O
- phosphate (MNXM9; chebi:43474), HO4P, charge -2, SMILES [H]OP(=O)([O-])[O-]
- beta-D-fructose 2-phosphate (MNXM3220; chebi:57267), C6H11O9P, charge -2, SMILES O=P([O-])([O-])O[C@]1(CO)O[C@H](CO)[C@@H](O)[C@@H]1O
- H2O (WATER; mnx:WATER), H2O, charge 0, SMILES [H]O[H]

The same reaction in each source database:
- ModelSEED: H2O + beta-D-Fructose 2-phosphate = Phosphate + beta-D-Fructose

Names: D-Fructose 2-phosphate phosphatase; R_F2PP

Source identifiers: ModelSEED rxn34763
MetaNetX MNXR180702
